50S ribosomal protein L21 (rplU, PA4568)

Organism: Pseudomonas aeruginosa PAO1
Location: Outer Membrane Vesicle
General function: cellular protein metabolic process, translation
Specific function: RNA binding, structural constituent of ribosome